Curated chemical-gene interactions, Comparative Toxicogenomics Database (part 8 of 31)
Organism: Homo sapiens

- [INS protein co-treated with Dexamethasone co-treated with 1-Methyl-3-isobutylxanthine co-treated with the compound co-treated with bisphenol S] results in increased expression of DCUN1D4 mRNA (PMID 28628672)
- [INS protein co-treated with Dexamethasone co-treated with 1-Methyl-3-isobutylxanthine co-treated with the compound co-treated with bisphenol F] results in increased expression of DCXR mRNA (PMID 28628672)
- [INS protein co-treated with Dexamethasone co-treated with 1-Methyl-3-isobutylxanthine co-treated with the compound co-treated with bisphenol S] results in increased expression of DDA1 mRNA (PMID 28628672)
- [INS protein co-treated with Dexamethasone co-treated with 1-Methyl-3-isobutylxanthine co-treated with the compound co-treated with bisphenol S] results in increased expression of DDIT3 mRNA (PMID 28628672)
- pyrazolanthrone inhibits the reaction [the compound results in increased expression of DDIT3 protein] (PMID 17341418)
- SB 203580 inhibits the reaction [the compound results in increased expression of DDIT3 protein] (PMID 17341418)
- U 0126 inhibits the reaction [the compound results in increased expression of DDIT3 protein] (PMID 17341418)
- [INS protein co-treated with Dexamethasone co-treated with 1-Methyl-3-isobutylxanthine co-treated with the compound co-treated with bisphenol S] results in increased expression of DDN mRNA (PMID 28628672)
- [INS protein co-treated with Dexamethasone co-treated with 1-Methyl-3-isobutylxanthine co-treated with the compound co-treated with bisphenol F] results in increased expression of DDR1 mRNA (PMID 28628672)
- [INS protein co-treated with Dexamethasone co-treated with 1-Methyl-3-isobutylxanthine co-treated with the compound co-treated with bisphenol A] results in decreased expression of DDX11 mRNA (PMID 28628672)
- [INS protein co-treated with Dexamethasone co-treated with 1-Methyl-3-isobutylxanthine co-treated with the compound co-treated with bisphenol A] results in decreased expression of DDX17 mRNA (PMID 28628672)
- [INS protein co-treated with Dexamethasone co-treated with 1-Methyl-3-isobutylxanthine co-treated with the compound co-treated with bisphenol S] results in decreased expression of DDX17 mRNA (PMID 28628672)
- [INS protein co-treated with Dexamethasone co-treated with 1-Methyl-3-isobutylxanthine co-treated with the compound co-treated with bisphenol F] results in decreased expression of DDX19B mRNA (PMID 28628672)
- [INS protein co-treated with Dexamethasone co-treated with 1-Methyl-3-isobutylxanthine co-treated with the compound co-treated with bisphenol F] results in decreased expression of DDX23 mRNA (PMID 28628672)
- [INS protein co-treated with Dexamethasone co-treated with 1-Methyl-3-isobutylxanthine co-treated with the compound co-treated with bisphenol A] results in decreased expression of DDX39A mRNA (PMID 28628672)
- [INS protein co-treated with Dexamethasone co-treated with 1-Methyl-3-isobutylxanthine co-treated with the compound co-treated with bisphenol A] results in decreased expression of DDX5 mRNA (PMID 28628672)
- [INS protein co-treated with Dexamethasone co-treated with 1-Methyl-3-isobutylxanthine co-treated with the compound co-treated with bisphenol F] results in decreased expression of DDX5 mRNA (PMID 28628672)
- [INS protein co-treated with Dexamethasone co-treated with 1-Methyl-3-isobutylxanthine co-treated with the compound co-treated with bisphenol F] results in increased expression of DDX6 mRNA (PMID 28628672)
- [INS protein co-treated with Dexamethasone co-treated with 1-Methyl-3-isobutylxanthine co-treated with the compound co-treated with bisphenol A] results in increased expression of DECR1 mRNA (PMID 28628672)
- [INS protein co-treated with Dexamethasone co-treated with 1-Methyl-3-isobutylxanthine co-treated with the compound co-treated with bisphenol A] results in decreased expression of DEF8 mRNA (PMID 28628672)
- [INS protein co-treated with Dexamethasone co-treated with 1-Methyl-3-isobutylxanthine co-treated with the compound co-treated with bisphenol F] results in increased expression of DEFB104B mRNA (PMID 28628672)
- [INS protein co-treated with Dexamethasone co-treated with 1-Methyl-3-isobutylxanthine co-treated with the compound co-treated with bisphenol S] results in decreased expression of DEFB4A mRNA (PMID 28628672)
- [INS protein co-treated with Dexamethasone co-treated with 1-Methyl-3-isobutylxanthine co-treated with the compound co-treated with bisphenol A] results in increased expression of DENND10 mRNA (PMID 28628672)
- [INS protein co-treated with Dexamethasone co-treated with 1-Methyl-3-isobutylxanthine co-treated with the compound co-treated with bisphenol S] results in increased expression of DENND10 mRNA (PMID 28628672)
- [INS protein co-treated with Dexamethasone co-treated with 1-Methyl-3-isobutylxanthine co-treated with the compound co-treated with bisphenol A] results in increased expression of DENND1B mRNA (PMID 28628672)
- [INS protein co-treated with Dexamethasone co-treated with 1-Methyl-3-isobutylxanthine co-treated with the compound co-treated with bisphenol F] results in increased expression of DENND1B mRNA (PMID 28628672)
- [INS protein co-treated with Dexamethasone co-treated with 1-Methyl-3-isobutylxanthine co-treated with the compound co-treated with bisphenol A] results in increased expression of DENND2A mRNA (PMID 28628672)
- [INS protein co-treated with Dexamethasone co-treated with 1-Methyl-3-isobutylxanthine co-treated with the compound co-treated with bisphenol A] results in decreased expression of DENND3 mRNA (PMID 28628672)
- [INS protein co-treated with Dexamethasone co-treated with 1-Methyl-3-isobutylxanthine co-treated with the compound co-treated with bisphenol F] results in decreased expression of DENND3 mRNA (PMID 28628672)
- [INS protein co-treated with Dexamethasone co-treated with 1-Methyl-3-isobutylxanthine co-treated with the compound co-treated with bisphenol S] results in decreased expression of DENND3 mRNA (PMID 28628672)
- [INS protein co-treated with Dexamethasone co-treated with 1-Methyl-3-isobutylxanthine co-treated with the compound co-treated with bisphenol A] results in decreased expression of DENND4C mRNA (PMID 28628672)
- [INS protein co-treated with Dexamethasone co-treated with 1-Methyl-3-isobutylxanthine co-treated with the compound co-treated with bisphenol A] results in decreased expression of DEPDC1 mRNA (PMID 28628672)
- [INS protein co-treated with Dexamethasone co-treated with 1-Methyl-3-isobutylxanthine co-treated with the compound co-treated with bisphenol A] results in increased expression of DEPP1 mRNA (PMID 28628672)
- [INS protein co-treated with Dexamethasone co-treated with 1-Methyl-3-isobutylxanthine co-treated with the compound co-treated with bisphenol F] results in increased expression of DEPP1 mRNA (PMID 28628672)
- [INS protein co-treated with Dexamethasone co-treated with 1-Methyl-3-isobutylxanthine co-treated with the compound co-treated with bisphenol S] results in increased expression of DEPP1 mRNA (PMID 28628672)
- [INS protein co-treated with Dexamethasone co-treated with 1-Methyl-3-isobutylxanthine co-treated with the compound co-treated with bisphenol A] results in increased expression of DEPTOR mRNA (PMID 28628672)
- [INS protein co-treated with Dexamethasone co-treated with 1-Methyl-3-isobutylxanthine co-treated with the compound co-treated with bisphenol F] results in increased expression of DEPTOR mRNA (PMID 28628672)
- [INS protein co-treated with Dexamethasone co-treated with 1-Methyl-3-isobutylxanthine co-treated with the compound co-treated with bisphenol A] results in increased expression of DERL2 mRNA (PMID 28628672)
- [INS protein co-treated with Dexamethasone co-treated with 1-Methyl-3-isobutylxanthine co-treated with the compound co-treated with bisphenol F] results in decreased expression of DFFB mRNA (PMID 28628672)
- [INS protein co-treated with Dexamethasone co-treated with 1-Methyl-3-isobutylxanthine co-treated with the compound co-treated with bisphenol A] results in decreased expression of DGAT2 mRNA (PMID 28628672)
- [INS protein co-treated with Dexamethasone co-treated with 1-Methyl-3-isobutylxanthine co-treated with the compound co-treated with bisphenol F] results in decreased expression of DGAT2 mRNA (PMID 28628672)
- [INS protein co-treated with Dexamethasone co-treated with 1-Methyl-3-isobutylxanthine co-treated with the compound] results in increased expression of DGAT2 mRNA (PMID 28628672)
- [INS protein co-treated with Dexamethasone co-treated with 1-Methyl-3-isobutylxanthine co-treated with the compound co-treated with bisphenol A] results in increased expression of DGCR2 mRNA (PMID 28628672)
- [INS protein co-treated with Dexamethasone co-treated with 1-Methyl-3-isobutylxanthine co-treated with the compound co-treated with bisphenol F] results in increased expression of DGCR2 mRNA (PMID 28628672)
- [INS protein co-treated with Dexamethasone co-treated with 1-Methyl-3-isobutylxanthine co-treated with the compound co-treated with bisphenol A] results in increased expression of DGCR6L mRNA (PMID 28628672)
- [INS protein co-treated with Dexamethasone co-treated with 1-Methyl-3-isobutylxanthine co-treated with the compound co-treated with bisphenol F] results in increased expression of DGKA mRNA (PMID 28628672)
- [INS protein co-treated with Dexamethasone co-treated with 1-Methyl-3-isobutylxanthine co-treated with the compound] results in increased expression of DHCR24 mRNA (PMID 28628672)
- [INS protein co-treated with Dexamethasone co-treated with 1-Methyl-3-isobutylxanthine co-treated with the compound co-treated with bisphenol F] results in increased expression of DHFR2 mRNA (PMID 28628672)
- [INS protein co-treated with Dexamethasone co-treated with 1-Methyl-3-isobutylxanthine co-treated with the compound co-treated with bisphenol A] results in increased expression of DHRS3 mRNA (PMID 28628672)
- [INS protein co-treated with Dexamethasone co-treated with 1-Methyl-3-isobutylxanthine co-treated with the compound co-treated with bisphenol S] results in increased expression of DHRS4-AS1 mRNA (PMID 28628672)
- [INS protein co-treated with Dexamethasone co-treated with 1-Methyl-3-isobutylxanthine co-treated with the compound co-treated with bisphenol S] results in increased expression of DHRS7 mRNA (PMID 28628672)
- [INS protein co-treated with Dexamethasone co-treated with 1-Methyl-3-isobutylxanthine co-treated with the compound co-treated with bisphenol F] results in decreased expression of DHX37 mRNA (PMID 28628672)
- [INS protein co-treated with Dexamethasone co-treated with 1-Methyl-3-isobutylxanthine co-treated with the compound co-treated with bisphenol S] results in decreased expression of DHX37 mRNA (PMID 28628672)
- [INS protein co-treated with Dexamethasone co-treated with 1-Methyl-3-isobutylxanthine co-treated with the compound co-treated with bisphenol F] results in decreased expression of DHX38 mRNA (PMID 28628672)
- [INS protein co-treated with Dexamethasone co-treated with 1-Methyl-3-isobutylxanthine co-treated with the compound co-treated with bisphenol F] results in increased expression of DHX58 mRNA (PMID 28628672)
- [INS protein co-treated with Dexamethasone co-treated with 1-Methyl-3-isobutylxanthine co-treated with the compound co-treated with bisphenol S] results in decreased expression of DIAPH1 mRNA (PMID 28628672)
- [INS protein co-treated with Dexamethasone co-treated with 1-Methyl-3-isobutylxanthine co-treated with the compound co-treated with bisphenol S] results in decreased expression of DIAPH3 mRNA (PMID 28628672)
- [INS protein co-treated with Dexamethasone co-treated with 1-Methyl-3-isobutylxanthine co-treated with the compound co-treated with bisphenol S] results in decreased expression of DIDO1 mRNA (PMID 28628672)
- [INS protein co-treated with Dexamethasone co-treated with 1-Methyl-3-isobutylxanthine co-treated with the compound co-treated with bisphenol A] results in increased expression of DIO2 mRNA (PMID 28628672)
- [INS protein co-treated with Dexamethasone co-treated with 1-Methyl-3-isobutylxanthine co-treated with the compound co-treated with bisphenol F] results in increased expression of DIO2 mRNA (PMID 28628672)
- [INS protein co-treated with Dexamethasone co-treated with 1-Methyl-3-isobutylxanthine co-treated with the compound co-treated with bisphenol A] results in decreased expression of DIRAS1 mRNA (PMID 28628672)
- [INS protein co-treated with Dexamethasone co-treated with 1-Methyl-3-isobutylxanthine co-treated with the compound] results in decreased expression of DIRAS1 mRNA (PMID 28628672)
- [INS protein co-treated with Dexamethasone co-treated with 1-Methyl-3-isobutylxanthine co-treated with the compound co-treated with bisphenol F] results in increased expression of DKK3 mRNA (PMID 28628672)
- [INS protein co-treated with Dexamethasone co-treated with 1-Methyl-3-isobutylxanthine co-treated with the compound co-treated with bisphenol A] affects the expression of DLC1 mRNA (PMID 28628672)
- [INS protein co-treated with Dexamethasone co-treated with 1-Methyl-3-isobutylxanthine co-treated with the compound co-treated with bisphenol F] results in decreased expression of DLG1 mRNA (PMID 28628672)
- [INS protein co-treated with Dexamethasone co-treated with 1-Methyl-3-isobutylxanthine co-treated with the compound co-treated with bisphenol A] results in decreased expression of DLG4 mRNA (PMID 28628672)
- [INS protein co-treated with Dexamethasone co-treated with 1-Methyl-3-isobutylxanthine co-treated with the compound co-treated with bisphenol S] results in decreased expression of DLG4 mRNA (PMID 28628672)
- [INS protein co-treated with Dexamethasone co-treated with 1-Methyl-3-isobutylxanthine co-treated with the compound co-treated with bisphenol F] results in decreased expression of DLGAP4 mRNA (PMID 28628672)
- [INS protein co-treated with Dexamethasone co-treated with 1-Methyl-3-isobutylxanthine co-treated with the compound co-treated with bisphenol S] results in decreased expression of DLGAP4 mRNA (PMID 28628672)
- [INS protein co-treated with Dexamethasone co-treated with 1-Methyl-3-isobutylxanthine co-treated with the compound co-treated with bisphenol A] results in increased expression of DMAP1 mRNA (PMID 28628672)
- [INS protein co-treated with Dexamethasone co-treated with 1-Methyl-3-isobutylxanthine co-treated with the compound] results in decreased expression of DMKN mRNA (PMID 28628672)
- [INS protein co-treated with Dexamethasone co-treated with 1-Methyl-3-isobutylxanthine co-treated with the compound co-treated with bisphenol A] results in decreased expression of DMTF1 mRNA (PMID 28628672)
- [INS protein co-treated with Dexamethasone co-treated with 1-Methyl-3-isobutylxanthine co-treated with the compound co-treated with bisphenol F] results in decreased expression of DMTF1 mRNA (PMID 28628672)
- [INS protein co-treated with Dexamethasone co-treated with 1-Methyl-3-isobutylxanthine co-treated with the compound co-treated with bisphenol A] results in increased expression of DNAAF11 mRNA (PMID 28628672)
- [INS protein co-treated with Dexamethasone co-treated with 1-Methyl-3-isobutylxanthine co-treated with the compound co-treated with bisphenol A] results in increased expression of DNAAF19 mRNA (PMID 28628672)
- [INS protein co-treated with Dexamethasone co-treated with 1-Methyl-3-isobutylxanthine co-treated with the compound co-treated with bisphenol F] results in increased expression of DNAAF19 mRNA (PMID 28628672)
- [INS protein co-treated with Dexamethasone co-treated with 1-Methyl-3-isobutylxanthine co-treated with the compound co-treated with bisphenol F] results in decreased expression of DNAAF5 mRNA (PMID 28628672)
- [INS protein co-treated with Dexamethasone co-treated with 1-Methyl-3-isobutylxanthine co-treated with the compound co-treated with bisphenol S] results in decreased expression of DNAAF5 mRNA (PMID 28628672)
- [INS protein co-treated with Dexamethasone co-treated with 1-Methyl-3-isobutylxanthine co-treated with the compound co-treated with bisphenol A] results in decreased expression of DNAH1 mRNA (PMID 28628672)
- [INS protein co-treated with Dexamethasone co-treated with 1-Methyl-3-isobutylxanthine co-treated with the compound co-treated with bisphenol F] results in decreased expression of DNAH1 mRNA (PMID 28628672)
- [INS protein co-treated with Dexamethasone co-treated with 1-Methyl-3-isobutylxanthine co-treated with the compound co-treated with bisphenol S] results in decreased expression of DNAH11 mRNA (PMID 28628672)
- [INS protein co-treated with Dexamethasone co-treated with 1-Methyl-3-isobutylxanthine co-treated with the compound co-treated with bisphenol A] results in increased expression of DNAH2 mRNA (PMID 28628672)
- [INS protein co-treated with Dexamethasone co-treated with 1-Methyl-3-isobutylxanthine co-treated with the compound co-treated with bisphenol F] results in decreased expression of DNAJA1 mRNA (PMID 28628672)
- [INS protein co-treated with Dexamethasone co-treated with 1-Methyl-3-isobutylxanthine co-treated with the compound co-treated with bisphenol A] results in increased expression of DNAJA4 mRNA (PMID 28628672)
- [INS protein co-treated with Dexamethasone co-treated with 1-Methyl-3-isobutylxanthine co-treated with the compound co-treated with bisphenol F] results in increased expression of DNAJA4 mRNA (PMID 28628672)
- [INS protein co-treated with Dexamethasone co-treated with 1-Methyl-3-isobutylxanthine co-treated with the compound co-treated with bisphenol S] results in increased expression of DNAJB1 mRNA (PMID 28628672)
- [INS protein co-treated with Dexamethasone co-treated with 1-Methyl-3-isobutylxanthine co-treated with the compound co-treated with bisphenol A] results in increased expression of DNAJB5 mRNA (PMID 28628672)
- [INS protein co-treated with Dexamethasone co-treated with 1-Methyl-3-isobutylxanthine co-treated with the compound co-treated with bisphenol A] results in increased expression of DNAJB9 mRNA (PMID 28628672)
- [INS protein co-treated with Dexamethasone co-treated with 1-Methyl-3-isobutylxanthine co-treated with the compound co-treated with bisphenol F] results in increased expression of DNAJB9 mRNA (PMID 28628672)
- [INS protein co-treated with Dexamethasone co-treated with 1-Methyl-3-isobutylxanthine co-treated with the compound co-treated with bisphenol S] results in increased expression of DNAJB9 mRNA (PMID 28628672)
- [INS protein co-treated with Dexamethasone co-treated with 1-Methyl-3-isobutylxanthine co-treated with the compound co-treated with bisphenol F] results in increased expression of DNAJC14 mRNA (PMID 28628672)
- [INS protein co-treated with Dexamethasone co-treated with 1-Methyl-3-isobutylxanthine co-treated with the compound co-treated with bisphenol A] results in increased expression of DNAJC19 mRNA (PMID 28628672)
- [INS protein co-treated with Dexamethasone co-treated with 1-Methyl-3-isobutylxanthine co-treated with the compound co-treated with bisphenol A] results in increased expression of DNAJC27 mRNA (PMID 28628672)
- [INS protein co-treated with Dexamethasone co-treated with 1-Methyl-3-isobutylxanthine co-treated with the compound co-treated with bisphenol A] results in increased expression of DNAJC4 mRNA (PMID 28628672)
- [INS protein co-treated with Dexamethasone co-treated with 1-Methyl-3-isobutylxanthine co-treated with the compound co-treated with bisphenol F] results in increased expression of DNAJC4 mRNA (PMID 28628672)
- [INS protein co-treated with Dexamethasone co-treated with 1-Methyl-3-isobutylxanthine co-treated with the compound co-treated with bisphenol S] results in increased expression of DNAJC4 mRNA (PMID 28628672)
- [INS protein co-treated with Dexamethasone co-treated with 1-Methyl-3-isobutylxanthine co-treated with the compound co-treated with bisphenol S] results in increased expression of DNAL1 mRNA (PMID 28628672)
- [INS protein co-treated with Dexamethasone co-treated with 1-Methyl-3-isobutylxanthine co-treated with the compound co-treated with bisphenol A] results in increased expression of DNAL4 mRNA (PMID 28628672)
- [INS protein co-treated with Dexamethasone co-treated with 1-Methyl-3-isobutylxanthine co-treated with the compound co-treated with bisphenol A] results in decreased expression of DNHD1 mRNA (PMID 28628672)
- [INS protein co-treated with Dexamethasone co-treated with 1-Methyl-3-isobutylxanthine co-treated with the compound co-treated with bisphenol S] results in decreased expression of DNHD1 mRNA (PMID 28628672)
- [INS protein co-treated with Dexamethasone co-treated with 1-Methyl-3-isobutylxanthine co-treated with the compound co-treated with bisphenol A] results in decreased expression of DNM1L mRNA (PMID 28628672)
- [INS protein co-treated with Dexamethasone co-treated with 1-Methyl-3-isobutylxanthine co-treated with the compound co-treated with bisphenol A] results in increased expression of DOCK11 mRNA (PMID 28628672)
- [INS protein co-treated with Dexamethasone co-treated with 1-Methyl-3-isobutylxanthine co-treated with the compound co-treated with bisphenol S] results in increased expression of DOCK11 mRNA (PMID 28628672)
- [INS protein co-treated with Dexamethasone co-treated with 1-Methyl-3-isobutylxanthine co-treated with the compound co-treated with bisphenol F] results in increased expression of DOCK7 mRNA (PMID 28628672)
- [INS protein co-treated with Dexamethasone co-treated with 1-Methyl-3-isobutylxanthine co-treated with the compound co-treated with bisphenol A] results in decreased expression of DOK5 mRNA (PMID 28628672)
- [INS protein co-treated with Dexamethasone co-treated with 1-Methyl-3-isobutylxanthine co-treated with the compound co-treated with bisphenol F] results in increased expression of DOLK mRNA (PMID 28628672)
- [INS protein co-treated with Dexamethasone co-treated with 1-Methyl-3-isobutylxanthine co-treated with the compound co-treated with bisphenol F] results in increased expression of DOLPP1 mRNA (PMID 28628672)
- [INS protein co-treated with Dexamethasone co-treated with 1-Methyl-3-isobutylxanthine co-treated with the compound co-treated with bisphenol S] results in decreased expression of DONSON mRNA (PMID 28628672)
- [INS protein co-treated with Dexamethasone co-treated with 1-Methyl-3-isobutylxanthine co-treated with the compound co-treated with bisphenol A] results in decreased expression of DPAGT1 mRNA (PMID 28628672)
- [INS protein co-treated with Dexamethasone co-treated with 1-Methyl-3-isobutylxanthine co-treated with the compound co-treated with bisphenol S] results in decreased expression of DPAGT1 mRNA (PMID 28628672)
- [INS protein co-treated with Dexamethasone co-treated with 1-Methyl-3-isobutylxanthine co-treated with the compound co-treated with bisphenol F] results in increased expression of DPM2 mRNA (PMID 28628672)
- [INS protein co-treated with Dexamethasone co-treated with 1-Methyl-3-isobutylxanthine co-treated with the compound co-treated with bisphenol F] results in decreased expression of DPP9 mRNA (PMID 28628672)
- [INS protein co-treated with Dexamethasone co-treated with 1-Methyl-3-isobutylxanthine co-treated with the compound co-treated with bisphenol S] results in decreased expression of DPP9 mRNA (PMID 28628672)
- [INS protein co-treated with Dexamethasone co-treated with 1-Methyl-3-isobutylxanthine co-treated with the compound] results in increased expression of DPT mRNA (PMID 28628672)
- [INS protein co-treated with Dexamethasone co-treated with 1-Methyl-3-isobutylxanthine co-treated with the compound co-treated with bisphenol F] results in increased expression of DPY19L1P1 mRNA (PMID 28628672)
- [INS protein co-treated with Dexamethasone co-treated with 1-Methyl-3-isobutylxanthine co-treated with the compound] results in decreased expression of DPYSL3 mRNA (PMID 28628672)
- [INS protein co-treated with Dexamethasone co-treated with 1-Methyl-3-isobutylxanthine co-treated with the compound co-treated with bisphenol S] results in increased expression of DRAM2 mRNA (PMID 28628672)
- [INS protein co-treated with Dexamethasone co-treated with 1-Methyl-3-isobutylxanthine co-treated with the compound co-treated with bisphenol A] results in decreased expression of DRAP1 mRNA (PMID 28628672)
- [INS protein co-treated with Dexamethasone co-treated with 1-Methyl-3-isobutylxanthine co-treated with the compound co-treated with bisphenol S] results in decreased expression of DRAP1 mRNA (PMID 28628672)
- [INS protein co-treated with Dexamethasone co-treated with 1-Methyl-3-isobutylxanthine co-treated with the compound co-treated with bisphenol A] results in increased expression of DRC9 mRNA (PMID 28628672)
- [INS protein co-treated with Dexamethasone co-treated with 1-Methyl-3-isobutylxanthine co-treated with the compound co-treated with bisphenol F] results in increased expression of DRC9 mRNA (PMID 28628672)
- [INS protein co-treated with Dexamethasone co-treated with 1-Methyl-3-isobutylxanthine co-treated with the compound co-treated with bisphenol S] results in increased expression of DRC9 mRNA (PMID 28628672)
- [INS protein co-treated with Dexamethasone co-treated with 1-Methyl-3-isobutylxanthine co-treated with the compound co-treated with bisphenol F] results in increased expression of DRG2 mRNA (PMID 28628672)
- [INS protein co-treated with Dexamethasone co-treated with 1-Methyl-3-isobutylxanthine co-treated with the compound] results in decreased expression of DSP mRNA (PMID 28628672)
- [INS protein co-treated with Dexamethasone co-treated with 1-Methyl-3-isobutylxanthine co-treated with the compound co-treated with bisphenol A] results in decreased expression of DST mRNA (PMID 28628672)
- [INS protein co-treated with Dexamethasone co-treated with 1-Methyl-3-isobutylxanthine co-treated with the compound co-treated with bisphenol F] results in decreased expression of DST mRNA (PMID 28628672)
- [INS protein co-treated with Dexamethasone co-treated with 1-Methyl-3-isobutylxanthine co-treated with the compound co-treated with bisphenol S] results in decreased expression of DST mRNA (PMID 28628672)
- [INS protein co-treated with Dexamethasone co-treated with 1-Methyl-3-isobutylxanthine co-treated with the compound co-treated with bisphenol A] results in decreased expression of DUSP5 mRNA (PMID 28628672)
- [INS protein co-treated with Dexamethasone co-treated with 1-Methyl-3-isobutylxanthine co-treated with the compound] results in increased expression of DUSP6 mRNA (PMID 28628672)
- [INS protein co-treated with Dexamethasone co-treated with 1-Methyl-3-isobutylxanthine co-treated with the compound co-treated with bisphenol S] results in decreased expression of DUSP9 mRNA (PMID 28628672)
- [INS protein co-treated with Dexamethasone co-treated with 1-Methyl-3-isobutylxanthine co-treated with the compound co-treated with bisphenol F] results in increased expression of DVL2 mRNA (PMID 28628672)
- [INS protein co-treated with Dexamethasone co-treated with 1-Methyl-3-isobutylxanthine co-treated with the compound co-treated with bisphenol A] results in decreased expression of DYNC1H1 mRNA (PMID 28628672)
- [INS protein co-treated with Dexamethasone co-treated with 1-Methyl-3-isobutylxanthine co-treated with the compound co-treated with bisphenol F] results in decreased expression of DYNC1H1 mRNA (PMID 28628672)
- [INS protein co-treated with Dexamethasone co-treated with 1-Methyl-3-isobutylxanthine co-treated with the compound co-treated with bisphenol S] results in decreased expression of DYNC1H1 mRNA (PMID 28628672)
- [INS protein co-treated with Dexamethasone co-treated with 1-Methyl-3-isobutylxanthine co-treated with the compound co-treated with bisphenol F] results in increased expression of DYNC1I2 mRNA (PMID 28628672)
- [INS protein co-treated with Dexamethasone co-treated with 1-Methyl-3-isobutylxanthine co-treated with the compound co-treated with bisphenol S] results in increased expression of DYNLT3 mRNA (PMID 28628672)
- [INS protein co-treated with Dexamethasone co-treated with 1-Methyl-3-isobutylxanthine co-treated with the compound co-treated with bisphenol S] results in increased expression of DYRK2 mRNA (PMID 28628672)
- [INS protein co-treated with Dexamethasone co-treated with 1-Methyl-3-isobutylxanthine co-treated with the compound co-treated with bisphenol S] results in increased expression of DYRK4 mRNA (PMID 28628672)
- [INS protein co-treated with Dexamethasone co-treated with 1-Methyl-3-isobutylxanthine co-treated with the compound co-treated with bisphenol F] results in increased expression of DZIP3 mRNA (PMID 28628672)
- [INS protein co-treated with Dexamethasone co-treated with 1-Methyl-3-isobutylxanthine co-treated with the compound co-treated with bisphenol F] results in increased expression of EAPP mRNA (PMID 28628672)
- [INS protein co-treated with Dexamethasone co-treated with 1-Methyl-3-isobutylxanthine co-treated with the compound co-treated with bisphenol S] results in increased expression of EAPP mRNA (PMID 28628672)
- [INS protein co-treated with Dexamethasone co-treated with 1-Methyl-3-isobutylxanthine co-treated with the compound co-treated with bisphenol A] results in increased expression of EBF1 mRNA (PMID 28628672)
- [INS protein co-treated with Dexamethasone co-treated with 1-Methyl-3-isobutylxanthine co-treated with the compound co-treated with bisphenol A] results in increased expression of EBF3 mRNA (PMID 28628672)
- [INS protein co-treated with Dexamethasone co-treated with 1-Methyl-3-isobutylxanthine co-treated with the compound co-treated with bisphenol F] results in increased expression of EBF3 mRNA (PMID 28628672)
- [INS protein co-treated with Dexamethasone co-treated with 1-Methyl-3-isobutylxanthine co-treated with the compound co-treated with bisphenol A] results in decreased expression of EBLN2 mRNA (PMID 28628672)

Compound: Indomethacin (MeSH D007213)
